One subsystem of iRC1080, a genome-scale metabolic model of Chlamydomonas reinhardtii: 6 reactions and 20 genes.

1. Degradation of starch300 by phosphorylase, amylase, dextrinase, maltase (chloroplast), 1:3 glc-A:g1p (light-dep rxn)
   74 H2O + 225 Phosphate + Starch n=300 repeat units (80 repeat units amylose, 220 repeat units amylopectin, corresponds to maize starch) -> 75 Alpha-D-glucose + 225 D-Glucose 1-phosphate  (chloroplast)
   Genes: CRv4_Au5_s3_g11038_t1 and (CRv4_Au5_s7_g14176_t1 or CRv4_Au5_s12_g4108_t1) and (CRv4_Au5_s11_g2607_t1 or CRv4_Au5_s19_g8150_t1) and (CRv4_Au5_s8_g15170_t1 or CRv4_Au5_s8_g14714_t1 or CRv4_Au5_s8_g15154_t1) and (CRv4_Au5_s6_g13538_t1 or CRv4_Au5_s6_g12805_t1)

2. Glucose-1-phosphate adenylyltransferase (chloroplast), EC 2.7.7.27
   ATP + D-Glucose 1-phosphate -> ADPglucose C16H23N5O15P2 + Diphosphate  (chloroplast)
   Genes: CRv4_Au5_s13_g4425_t1 and CRv4_Au5_s3_g10912_t1

3. Starch synthase (300 glc units) (chloroplast)
   300 ADPglucose C16H23N5O15P2 + H2O -> 300 ADP + 300 H+ + Starch n=300 repeat units (80 repeat units amylose, 220 repeat units amylopectin, corresponds to maize starch)  (chloroplast)
   Genes: (CRv4_Au5_s6_g13196_t1 and CRv4_Au5_s12_g3500_t1) or (CRv4_Au5_s6_g13196_t1 and CRv4_Au5_s3_g10852_t1) or (CRv4_Au5_s6_g13196_t1 and CRv4_Au5_s16_g6375_t1) or (CRv4_Au5_s6_g13196_t1 and CRv4_Au5_s16_g6335_t1) or (CRv4_Au5_s6_g13196_t1 and CRv4_Au5_s6_g13040_t1) or (CRv4_Au5_s6_g12799_t1 and CRv4_Au5_s12_g3500_t1) or (CRv4_Au5_s6_g12799_t1 and CRv4_Au5_s3_g10852_t1) or (CRv4_Au5_s6_g12799_t1 and CRv4_Au5_s16_g6375_t1) or (CRv4_Au5_s6_g12799_t1 and CRv4_Au5_s16_g6335_t1) or (CRv4_Au5_s6_g12799_t1 and CRv4_Au5_s6_g13040_t1) or (CRv4_Au5_s10_g535_t1 and CRv4_Au5_s12_g3500_t1) or (CRv4_Au5_s10_g535_t1 and CRv4_Au5_s3_g10852_t1) or (CRv4_Au5_s10_g535_t1 and CRv4_Au5_s16_g6375_t1) or (CRv4_Au5_s10_g535_t1 and CRv4_Au5_s16_g6335_t1) or (CRv4_Au5_s10_g535_t1 and CRv4_Au5_s6_g13040_t1)

4. Degradation of starch300 by phosphorylase, amylase, dextrinase, maltase (chloroplast), 1:3 glc-B:g1p (light-dep rxn)
   74 H2O + 225 Phosphate + Starch n=300 repeat units (80 repeat units amylose, 220 repeat units amylopectin, corresponds to maize starch) -> 225 D-Glucose 1-phosphate + 75 D-Glucose  (chloroplast)
   Genes: CRv4_Au5_s3_g11038_t1 and (CRv4_Au5_s7_g14176_t1 or CRv4_Au5_s12_g4108_t1) and (CRv4_Au5_s11_g2607_t1 or CRv4_Au5_s19_g8150_t1) and (CRv4_Au5_s8_g15170_t1 or CRv4_Au5_s8_g14714_t1 or CRv4_Au5_s8_g15154_t1) and (CRv4_Au5_s6_g13538_t1 or CRv4_Au5_s6_g12805_t1)

5. Degradation of starch300 by phosphorylase, amylase, dextrinase, maltase (chloroplast), 1:5 glc-A:g1p (dark-dep rxn)
   49 H2O + 250 Phosphate + Starch n=300 repeat units (80 repeat units amylose, 220 repeat units amylopectin, corresponds to maize starch) -> 50 Alpha-D-glucose + 250 D-Glucose 1-phosphate  (chloroplast)
   Genes: CRv4_Au5_s3_g11038_t1 and (CRv4_Au5_s7_g14176_t1 or CRv4_Au5_s12_g4108_t1) and (CRv4_Au5_s11_g2607_t1 or CRv4_Au5_s19_g8150_t1) and (CRv4_Au5_s8_g15170_t1 or CRv4_Au5_s8_g14714_t1 or CRv4_Au5_s8_g15154_t1) and (CRv4_Au5_s6_g13538_t1 or CRv4_Au5_s6_g12805_t1)

6. Degradation of starch300 by phosphorylase, amylase, dextrinase, maltase (chloroplast), 1:5 glc-B:g1p (dark-dep rxn)
   49 H2O + 250 Phosphate + Starch n=300 repeat units (80 repeat units amylose, 220 repeat units amylopectin, corresponds to maize starch) -> 250 D-Glucose 1-phosphate + 50 D-Glucose  (chloroplast)
   Genes: CRv4_Au5_s3_g11038_t1 and (CRv4_Au5_s7_g14176_t1 or CRv4_Au5_s12_g4108_t1) and (CRv4_Au5_s11_g2607_t1 or CRv4_Au5_s19_g8150_t1) and (CRv4_Au5_s8_g15170_t1 or CRv4_Au5_s8_g14714_t1 or CRv4_Au5_s8_g15154_t1) and (CRv4_Au5_s6_g13538_t1 or CRv4_Au5_s6_g12805_t1)

Genes: CRv4_Au5_s3_g11038_t1, CRv4_Au5_s7_g14176_t1, CRv4_Au5_s12_g4108_t1, CRv4_Au5_s11_g2607_t1, CRv4_Au5_s19_g8150_t1, CRv4_Au5_s8_g15170_t1, CRv4_Au5_s8_g14714_t1, CRv4_Au5_s8_g15154_t1, CRv4_Au5_s6_g13538_t1, CRv4_Au5_s6_g12805_t1, CRv4_Au5_s6_g13196_t1, CRv4_Au5_s12_g3500_t1, CRv4_Au5_s3_g10852_t1, CRv4_Au5_s16_g6375_t1, CRv4_Au5_s16_g6335_t1, CRv4_Au5_s6_g13040_t1, CRv4_Au5_s6_g12799_t1, CRv4_Au5_s10_g535_t1, CRv4_Au5_s13_g4425_t1, CRv4_Au5_s3_g10912_t1

Subsystem: Starch metabolism